A KEGG reference pathway (all organisms)

## Interactions and regulation
  Leukotriene B4/8(S)-HETE activates NR1C1 by phosphorylation.
  9-cis-Retinoic acid activates RXRA/RXRB/RXRG by phosphorylation.
  The complex of NR1C1 + RXRA/RXRB/RXRG induces expression of HMGCS, APOA1, APOA2, APOC3, APOA5, PLTP, maeB, SCD, FADS2, CYP7A1, CYP8B1, NR1H3, DBI, FABP1, SLC27A1_4, LPL, ACSL/ACSBG, EHHADH, CYP4A, ACAA1, SCP2, ACOX1_3/ACOX2, CPT1A/CPT1B/CPT1C, CPT2, ACADM, ANGPTL4 and UCP1.
  The complex of NR1C2 + RXRA/RXRB/RXRG induces expression of FABP3, CPT1A/CPT1B/CPT1C, ACADL, LPL, ACOX1_3/ACOX2, ANGPTL4, UCP1, ILK, PDPK1 and UBB_C.
  9(S)-HODE/13(S)-HODE activates NR1C3 by phosphorylation.
  The complex of NR1C3 + RXRA/RXRB/RXRG induces expression of SCD, NR1H3, CYP27A1, SLC27A1_4, CD36, LPL, OLR1, ACSL/ACSBG, CPT1A/CPT1B/CPT1C, ANGPTL4, PLIN1 group (PLIN1, PLIN2, PLIN4, PLIN5), FABP4, ADIPOQ, SORBS1, MMP1, UCP1, pckA, AQP7 and glpK.

## Orthologs on the map
  malate dehydrogenase (oxaloacetate-decarboxylating)(NADP+) (maeB, K00029) [EC 1.1.1.40]: human ME3, ME1; E. coli maeB
  acyl-CoA oxidase (ACOX1_3, POX1, K00232) [EC 1.3.3.6]: human ACOX1, ACOX3; budding yeast POX1
  acyl-CoA dehydrogenase (ACADM, acd, K00249) [EC 1.3.8.7]: human ACADM
  long-chain-acyl-CoA dehydrogenase (ACADL, K00255) [EC 1.3.8.8]: human ACADL
  cholestanetriol 26-monooxygenase (CYP27A1, K00488) [EC 1.14.15.15]: human CYP27A1
  cholesterol 7alpha-monooxygenase (CYP7A1, K00489) [EC 1.14.14.23]: human CYP7A1
  stearoyl-CoA desaturase (Delta-9 desaturase) (SCD, desC, K00507) [EC 1.14.19.1]: human SCD, SCD5; budding yeast OLE1
  glycerol kinase (glpK, GK, K00864) [EC 2.7.1.30]: human GK, GK2, GK3; budding yeast GUT1; E. coli glpK
  lipoprotein lipase (LPL, K01059) [EC 3.1.1.34]: human LPL
  matrix metalloproteinase-1 (interstitial collagenase) (MMP1, K01388) [EC 3.4.24.7]: human MMP1
  phosphoenolpyruvate carboxykinase (GTP) (pckA, PCK, K01596) [EC 4.1.1.32]: human PCK1, PCK2
  hydroxymethylglutaryl-CoA synthase (HMGCS, K01641) [EC 2.3.3.10]: human HMGCS1, HMGCS2; budding yeast ERG13
  long-chain-fatty-acid---CoA ligase (ACSL, fadD, K01897) [EC 6.2.1.3]: human ACSL1, ACSL3, ACSL4, ACSL6, ACSL5; budding yeast FAA2, FAA3, FAA4, FAA1; E. coli fadD
  peroxisome proliferator-activated receptor delta (NR1C2, PPARD, K04504): human PPARD
  sorbin and SH3 domain containing protein 1 (SORBS1, SH3D5, K06086): human SORBS1
  CD36 antigen (CD36, K06259): human CD36
  integrin-linked kinase (ILK, K06272) [EC 2.7.11.1]: human ILK
  3-phosphoinositide dependent protein kinase-1 (PDPK1, K06276) [EC 2.7.11.1]: human PDPK1; budding yeast PKH3, PKH1, PKH2
  peroxisome proliferator-activated receptor alpha (NR1C1, PPARA, K07294): human PPARA
  adiponectin (ADIPOQ, ACDC, K07296): human ADIPOQ
  long-chain fatty acid omega-monooxygenase (CYP4A, K07425) [EC 1.14.14.80]: human CYP4A11, CYP4A22
  sterol 12-alpha-hydroxylase (CYP8B1, K07431) [EC 1.14.14.139]: human CYP8B1
  acetyl-CoA acyltransferase 1 (ACAA1, POT1, K07513) [EC 2.3.1.16]: human ACAA1; budding yeast POT1
  enoyl-CoA hydratase / 3-hydroxyacyl-CoA dehydrogenase / 3,2-trans-enoyl-CoA isomerase (EHHADH, K07514) [EC 4.2.1.17, 1.1.1.35, 5.3.3.8]: human EHHADH
  retinoid X receptor alpha (RXRA, NR2B1, K08524): human RXRA
  retinoid X receptor beta (RXRB, NR2B2, K08525): human RXRB
  retinoid X receptor gamma (RXRG, NR2B3, K08526): human RXRG
  peroxisome proliferator-activated receptor gamma (NR1C3, PPARG, K08530): human PPARG
  liver X receptor alpha (NR1H3, LXRA, K08536): human NR1H3
  solute carrier family 27 (fatty acid transporter), member 1/4 (SLC27A1_4, FATP1_4, K08745) [EC 6.2.1.-]: human SLC27A4, SLC27A1; budding yeast FAT1
  solute carrier family 27 (fatty acid transporter), member 2 (SLC27A2, FACVL1, K08746) [EC 6.2.1.-, 6.2.1.3]: human SLC27A2
  solute carrier family 27 (fatty acid transporter), member 5 (SLC27A5, FATP5, K08748) [EC 6.2.1.7]: human SLC27A5
  solute carrier family 27 (fatty acid transporter), member 6 (SLC27A6, FATP6, K08749): human SLC27A6
  fatty acid-binding protein 1, liver (FABP1, L-FABP, K08750): human FABP1
  fatty acid-binding protein 2, intestinal (FABP2, K08751): human FABP2
  fatty acid-binding protein 3, muscle and heart (FABP3, K08752): human FABP3
  fatty acid-binding protein 4, adipocyte (FABP4, aP2, K08753): human FABP4
  fatty acid-binding protein 5, epidermal (FABP5, K08754): human FABP5
  fatty acid-binding protein 6, ileal (gastrotropin) (FABP6, K08755): human FABP6
  fatty acid-binding protein 7, brain (FABP7, K08756): human FABP7
  apolipoprotein A-I (APOA1, K08757): human APOA1
  apolipoprotein A-II (APOA2, K08758): human APOA2
  apolipoprotein C-III (APOC3, K08759): human APOC3
  phospholipid transfer protein (PLTP, K08761): human PLTP
  diazepam-binding inhibitor (GABA receptor modulator, acyl-CoA-binding protein) (DBI, ACBP, K08762): human DBI; budding yeast ACB1
  oxidised low-density lipoprotein receptor 1 (OLR1, K08763): human OLR1
  sterol carrier protein 2 (SCP2, SCPX, K08764) [EC 2.3.1.176]: human SCP2
  carnitine O-palmitoyltransferase 1, liver isoform (CPT1A, K08765) [EC 2.3.1.21]: human CPT1C, CPT1A, CPT1B
  carnitine O-palmitoyltransferase 2 (CPT2, K08766) [EC 2.3.1.21]: human CPT2
  angiopoietin-like 4 (ANGPTL4, PGAR, K08767): human ANGPTL4
  perilipin-1 (PLIN1, K08768): human PLIN1
  solute carrier family 25 (mitochondrial uncoupling protein), member 7 (UCP1, SLC25A7, K08769): human UCP1
  ubiquitin B/C (UBB_C, K08770): human UBB, UBC; budding yeast UBI4
  aquaporin-7 (AQP7, K08771): human AQP7B, 112267859, AQP7
  apolipoprotein A-V (APOA5, K09025): human APOA5
  3alpha,7alpha,12alpha-trihydroxy-5beta-cholestanoyl-CoA 24-hydroxylase (ACOX2, K10214) [EC 1.17.99.3]: human ACOX2
  acyl-CoA 6-desaturase (Delta-6 desaturase) (FADS2, K10226) [EC 1.14.19.3]: human FADS2
  long-chain-fatty-acid---CoA ligase (ACSBG, K15013) [EC 6.2.1.3]: human ACSBG1, ACSBG2
  perilipin-2 (PLIN2, ADRP, K17284): human PLIN2
  carnitine O-palmitoyltransferase 1, muscle isoform (CPT1B, K19523) [EC 2.3.1.21]: human CPT1B
  carnitine O-palmitoyltransferase 1, brain isoform (CPT1C, K19524) [EC 2.3.1.21]: human CPT1C
  perilipin-4 (PLIN4, K20254): human PLIN4
  perilipin-5 (PLIN5, K20255): human PLIN5

## Compounds
  Leukotriene B4 (C02165)
  13(S)-HODE (C14762)
  9(S)-HODE (C14767)
  8(S)-HETE (C14776)
  9-cis-Retinoic acid (C15493)

Name of this pathway: PPAR signaling pathway
KEGG reference pathway map03320
Class: Organismal Systems > Endocrine system

Peroxisome proliferator-activated receptors (PPARs) are nuclear hormone receptors that are activated by fatty acids and their derivatives. PPAR has three subtypes (PPARalpha, beta/delta, and gamma) showing different expression patterns in vertebrates. Each of them is encoded in a separate gene and binds fatty acids and eicosanoids. PPARalpha plays a role in the clearance of circulating or cellular lipids via the regulation of gene expression involved in lipid metabolism in liver and skeletal muscle. PPARbeta/delta is involved in lipid oxidation and cell proliferation. PPARgamma promotes adipocyte differentiation to enhance blood glucose uptake.

## Diseases
  Cerebrotendinous xanthomatosis (H00151)
  Hyperlipoproteinemia, type I (H00154)
  Hyperlipoproteinemia, type V (H00157)
  Peroxisomal beta-oxidation enzyme deficiency (H00407)
  Type 2 diabetes mellitus (H00409)
  Familial partial lipodystrophy (H00420)
  Leukoencephalopathy with dystonia and motor neuropathy (H00874)
  Hypoalphalipoproteinemia (H00930)
  Adiponectin deficiency (H00967)
  CD36 deficiency (H01108)
  Hyperalphalipoproteinemia (H01199)
  Glycerol kinase deficiency (H02013)
  Peroxisomal acyl-CoA oxidase deficiency (H02096)
  Genetic obesity (H02106)

## Related pathways
  Fatty acid degradation (map00071)
  Primary bile acid biosynthesis (map00120)
  Glycerophospholipid metabolism (map00564)
  Adipocytokine signaling pathway (map04920)

## References
  Takahashi N et al. [The structures and functions of peroxisome proliferator-activated receptors (PPARs)] Nippon Rinsho 63:557-64 (2005)
  Fujii H. [PPARs-mediated intracellular signal transduction] Nippon Rinsho 63:565-71 (2005)
  Takada I and Kato S. [PPARs target genes] Nippon Rinsho 63:573-7 (2005)
  Inoue H. [Endogenous ligands for PPARs] Nippon Rinsho 63:578-83 (2005)
  Feige JN et al. From molecular action to physiological outputs: peroxisome proliferator-activated receptors are nuclear receptors at the crossroads of key cellular functions. Prog Lipid Res 45:120-59 (2006) doi:10.1016/j.plipres.2005.12.002
  Desvergne B et al. Transcriptional regulation of metabolism. Physiol Rev 86:465-514 (2006) doi:10.1152/physrev.00025.2005
  Mandard S et al. Peroxisome proliferator-activated receptor alpha target genes. Cell Mol Life Sci 61:393-416 (2004) doi:10.1007/s00018-003-3216-3
  Desvergne B and Wahli W. Peroxisome proliferator-activated receptors: nuclear control of metabolism. Endocr Rev 20:649-88 (1999) doi:10.1210/edrv.20.5.0380
  Savage DB. PPARgamma as a metabolic regulator: insights from genomics and pharmacology. Expert Rev Mol Med 2005:1-16 (2005) doi:10.1017/S1462399405008793
  Semple RK et al. PPAR gamma and human metabolic disease. J Clin Invest 116:581-9 (2006) doi:10.1172/JCI28003
  Lehrke M and Lazar MA. The many faces of PPARgamma. Cell 123:993-9 (2005) doi:10.1016/j.cell.2005.11.026
  Hauner H. The mode of action of thiazolidinediones. Diabetes Metab Res Rev 18 Suppl 2:S10-5 (2002) doi:10.1002/dmrr.249
  PubMed ids linked to this entry: 10529898, 11921433, 14999402, 15673477, 15828220, 15828221, 15828222, 15828223, 16360030, 16476485, 16511590, 16601267
